Pathway: pentose and glucuronate interconversion
Organism: Yersinia pestis (strain Pestoides F)

Class: Carbohydrate metabolism

Member: Altronate oxidoreductase, gene uxaB (YPDSF_0367), UniProt A4THM0, EC 1.1.1.58
  D-altronate + NAD(+) = keto-D-tagaturonate + NADH + H(+) [RHEA:17813]
  Evidence for the pathway: by sequence model
Member: Uronate isomerase, gene uxaC (YPDSF_0366), UniProt A4THL9, EC 5.3.1.12
  D-glucuronate = D-fructuronate [RHEA:13049]
  aldehydo-D-galacturonate = keto-D-tagaturonate [RHEA:27702]
  Evidence for the pathway: by sequence model
Member: Mannonate dehydratase, gene uxuA (YPDSF_2413), UniProt A4TNC6, EC 4.2.1.8
  D-mannonate = 2-dehydro-3-deoxy-D-gluconate + H2O [RHEA:20097]
  Cofactors: Fe(2+), Mn(2+)
  Function: Catalyzes the dehydration of D-mannonate.
  Evidence for the pathway: by sequence model
